Cell Envelope Biosynthesis in an unnamed organism (part 2 of 2)
Subsystem of  (BioModels MODEL2408040001), a genome-scale metabolic model of an unnamed organism. It holds 238 reactions and 56 genes.

- NADPH + H+ + 3-Oxoante-isoheptadecanoyl-[acyl-carrier protein] ⇌ NADP+ + (R)-3-Hydroxyante-isoheptadecanoyl-[acyl-carrier protein] in the cytoplasm. 3-oxoacyl-[acyl-carrier-protein] reductase (ante-iso-C17:0) (EC 1.1.1.100), encoded by SCO1815 or SCO1345 or SCO1346 or SCO4501 or SCO1831 or SCO4681 or SCO0330.
- (R)-3-Hydroxyante-isoheptadecanoyl-[acyl-carrier protein] → H2O + trans-ante-isoheptadec-2-enoyl-[acyl-carrier protein] in the cytoplasm. 3-hydroxyacyl-[acyl-carrier-protein] dehydratase (ante-iso-C17:0) (EC 4.2.1.58), no gene assigned.
- H+ + NADH + trans-ante-isoheptadec-2-enoyl-[acyl-carrier protein] → NAD+ + Ante-isoheptadecanoyl-ACP (ante-iso-C17:0ACP) in the cytoplasm. enoyl-[acyl-carrier-protein] reductase (NADH) (ante-iso-C17:0) (EC 1.3.1.9), encoded by SCO1814.
- NADPH + H+ + trans-ante-isoheptadec-2-enoyl-[acyl-carrier protein] → NADP+ + Ante-isoheptadecanoyl-ACP (ante-iso-C17:0ACP) in the cytoplasm. enoyl-[acyl-carrier-protein] reductase (NADPH) (ante-iso-C17:0) (EC 1.3.1.10), encoded by SCO1814.
- NADPH + H+ + trans-ante-isopentadec-2-enoyl-[acyl-carrier protein] → NADP+ + Ante-isopentadecanoyl-ACP (ante-iso-C15:0ACP) in the cytoplasm. enoyl-[acyl-carrier-protein] reductase (NADPH) (ante-iso-C15:0) (EC 1.3.1.10), encoded by SCO1814.
- NADPH + H+ + trans-ante-isotridec-2-enoyl-[acyl-carrier protein] → NADP+ + Ante-isotridecanoyl-ACP (ante-iso-C13:0ACP) in the cytoplasm. enoyl-[acyl-carrier-protein] reductase (NADPH) (ante-iso-C13:0) (EC 1.3.1.10), encoded by SCO1814.
- NADPH + H+ + trans-ante-isoundec-2-enoyl-[acyl-carrier protein] → NADP+ + Ante-isoundecanoyl-ACP (ante-iso-C11:0ACP) in the cytoplasm. enoyl-[acyl-carrier-protein] reductase (NADPH) (ante-iso-C11:0) (EC 1.3.1.10), encoded by SCO1814.
- NADPH + H+ + trans-ante-isonon-2-enoyl-[acyl-carrier protein] → NADP+ + Ante-isononanoyl-ACP (ante-iso-C9:0ACP) in the cytoplasm. enoyl-[acyl-carrier-protein] reductase (NADPH) (ante-iso-C9:0) (EC 1.3.1.10), encoded by SCO1814.
- NADPH + H+ + trans-ante-isohep-2-enoyl-[acyl-carrier protein] → NADP+ + Ante-isoheptanoyl-ACP (ante-iso-C7:0ACP) in the cytoplasm. enoyl-[acyl-carrier-protein] reductase (NADPH) (ante-iso-C7:0) (EC 1.3.1.10), encoded by SCO1814.
- H+ + Malonyl-[acyl-carrier protein] + Isobutyryl-ACP (iso-C4:0ACP) → CO2 + 3-Oxoisohexanoyl-[acyl-carrier protein] + acyl carrier protein in the cytoplasm. 3-oxoacyl-[acyl-carrier-protein] synthase (iso-C6:0) (EC 2.3.1.41), encoded by SCO0548 or (SCO2390 or SCO1266).
- NADPH + H+ + 3-Oxoisohexanoyl-[acyl-carrier protein] ⇌ NADP+ + (R)-3-Hydroxyisohexanoyl-[acyl-carrier protein] in the cytoplasm. 3-oxoacyl-[acyl-carrier-protein] reductase (iso-C6:0) (EC 1.1.1.100), encoded by SCO1815 or SCO1345 or SCO1346 or SCO4501 or SCO1831 or SCO4681 or SCO0330.
- (R)-3-Hydroxyisohexanoyl-[acyl-carrier protein] → H2O + trans-isohex-2-enoyl-[acyl-carrier protein] in the cytoplasm. 3-hydroxyacyl-[acyl-carrier-protein] dehydratase (iso-C6:0) (EC 4.2.1.58), no gene assigned.
- H+ + NADH + trans-isohex-2-enoyl-[acyl-carrier protein] → NAD+ + Isohexanoyl-ACP (iso-C6:0ACP) in the cytoplasm. enoyl-[acyl-carrier-protein] reductase (NADH) (iso-C6:0) (EC 1.3.1.9), encoded by SCO1814.
- H+ + Malonyl-[acyl-carrier protein] + Isohexanoyl-ACP (iso-C6:0ACP) → CO2 + 3-Oxoisooctanoyl-[acyl-carrier protein] + acyl carrier protein in the cytoplasm. 3-oxoacyl-[acyl-carrier-protein] synthase (iso-C8:0) (EC 2.3.1.41), encoded by SCO0548 or (SCO2390 or SCO1266).
- NADPH + H+ + 3-Oxoisooctanoyl-[acyl-carrier protein] ⇌ NADP+ + (R)-3-Hydroxyisooctanoyl-[acyl-carrier protein] in the cytoplasm. 3-oxoacyl-[acyl-carrier-protein] reductase (iso-C8:0) (EC 1.1.1.100), encoded by SCO1815 or SCO1345 or SCO1346 or SCO4501 or SCO1831 or SCO4681 or SCO0330.
- (R)-3-Hydroxyisooctanoyl-[acyl-carrier protein] → H2O + trans-isooct-2-enoyl-[acyl-carrier protein] in the cytoplasm. 3-hydroxyacyl-[acyl-carrier-protein] dehydratase (iso-C8:0) (EC 4.2.1.58), no gene assigned.
- H+ + NADH + trans-isooct-2-enoyl-[acyl-carrier protein] → NAD+ + Isooctanoyl-ACP (iso-C8:0ACP) in the cytoplasm. enoyl-[acyl-carrier-protein] reductase (NADH) (iso-C8:0) (EC 1.3.1.9), encoded by SCO1814.
- H+ + Malonyl-[acyl-carrier protein] + Isooctanoyl-ACP (iso-C8:0ACP) → CO2 + 3-Oxoisodecanoyl-[acyl-carrier protein] + acyl carrier protein in the cytoplasm. 3-oxoacyl-[acyl-carrier-protein] synthase (iso-C10:0) (EC 2.3.1.41), encoded by SCO0548 or (SCO2390 or SCO1266).
- NADPH + H+ + 3-Oxoisodecanoyl-[acyl-carrier protein] ⇌ NADP+ + (R)-3-Hydroxyisodecanoyl-[acyl-carrier protein] in the cytoplasm. 3-oxoacyl-[acyl-carrier-protein] reductase (iso-C10:0) (EC 1.1.1.100), encoded by SCO1815 or SCO1345 or SCO1346 or SCO4501 or SCO1831 or SCO4681 or SCO0330.
- (R)-3-Hydroxyisodecanoyl-[acyl-carrier protein] → H2O + trans-isodec-2-enoyl-[acyl-carrier protein] in the cytoplasm. 3-hydroxyacyl-[acyl-carrier-protein] dehydratase (iso-C10:0) (EC 4.2.1.58), no gene assigned.
- H+ + NADH + trans-isodec-2-enoyl-[acyl-carrier protein] → NAD+ + Isodecanoyl-ACP (iso-C10:0ACP) in the cytoplasm. enoyl-[acyl-carrier-protein] reductase (NADH) (iso-C10:0) (EC 1.3.1.9), encoded by SCO1814.
- H+ + Malonyl-[acyl-carrier protein] + Isodecanoyl-ACP (iso-C10:0ACP) → CO2 + 3-Oxoisododecanoyl-[acyl-carrier protein] + acyl carrier protein in the cytoplasm. 3-oxoacyl-[acyl-carrier-protein] synthase (iso-C12:0) (EC 2.3.1.41), encoded by SCO0548 or (SCO2390 or SCO1266).
- NADPH + H+ + 3-Oxoisododecanoyl-[acyl-carrier protein] ⇌ NADP+ + (R)-3-Hydroxyisododecanoyl-[acyl-carrier protein] in the cytoplasm. 3-oxoacyl-[acyl-carrier-protein] reductase (iso-C12:0) (EC 1.1.1.100), encoded by SCO1815 or SCO1345 or SCO1346 or SCO4501 or SCO1831 or SCO4681 or SCO0330.
- (R)-3-Hydroxyisododecanoyl-[acyl-carrier protein] → H2O + trans-isododec-2-enoyl-[acyl-carrier protein] in the cytoplasm. 3-hydroxyacyl-[acyl-carrier-protein] dehydratase (iso-C12:0) (EC 4.2.1.58), no gene assigned.
- H+ + NADH + trans-isododec-2-enoyl-[acyl-carrier protein] → NAD+ + Isododecanoyl-ACP (iso-C12:0ACP) in the cytoplasm. enoyl-[acyl-carrier-protein] reductase (NADH) (iso-C12:0) (EC 1.3.1.9), encoded by SCO1814.
- H+ + Malonyl-[acyl-carrier protein] + Isododecanoyl-ACP (iso-C12:0ACP) → CO2 + 3-Oxoisotetradecanoyl-[acyl-carrier protein] + acyl carrier protein in the cytoplasm. 3-oxoacyl-[acyl-carrier-protein] synthase (iso-C14:0) (EC 2.3.1.41), encoded by SCO0548 or (SCO2390 or SCO1266).
- NADPH + H+ + 3-Oxoisotetradecanoyl-[acyl-carrier protein] ⇌ NADP+ + (R)-3-Hydroxyisotetradecanoyl-[acyl-carrier protein] in the cytoplasm. 3-oxoacyl-[acyl-carrier-protein] reductase (iso-C14:0) (EC 1.1.1.100), encoded by SCO1815 or SCO1345 or SCO1346 or SCO4501 or SCO1831 or SCO4681 or SCO0330.
- (R)-3-Hydroxyisotetradecanoyl-[acyl-carrier protein] → H2O + trans-isoetradec-2-enoyl-[acyl-carrier protein] in the cytoplasm. 3-hydroxyacyl-[acyl-carrier-protein] dehydratase (iso-C14:0) (EC 4.2.1.58), no gene assigned.
- H+ + NADH + trans-isoetradec-2-enoyl-[acyl-carrier protein] → NAD+ + Isomyristoyl-ACP (iso-C14:0ACP) in the cytoplasm. enoyl-[acyl-carrier-protein] reductase (NADH) (iso-C14:0) (EC 1.3.1.9), encoded by SCO1814.
- H+ + Malonyl-[acyl-carrier protein] + Isomyristoyl-ACP (iso-C14:0ACP) → CO2 + 3-Oxoisohexadecanoyl-[acyl-carrier protein] + acyl carrier protein in the cytoplasm. 3-oxoacyl-[acyl-carrier-protein] synthase (iso-C16:0) (EC 2.3.1.41), encoded by SCO0548 or (SCO2390 or SCO1266).
- NADPH + H+ + 3-Oxoisohexadecanoyl-[acyl-carrier protein] ⇌ NADP+ + R-3-hydroxyisopalmitoyl-[acyl-carrier protein] in the cytoplasm. 3-oxoacyl-[acyl-carrier-protein] reductase (iso-C16:0) (EC 1.1.1.100), encoded by SCO1815 or SCO1345 or SCO1346 or SCO4501 or SCO1831 or SCO4681 or SCO0330.
- R-3-hydroxyisopalmitoyl-[acyl-carrier protein] → H2O + trans-isohexadec-2-enoyl-[acyl-carrier protein] in the cytoplasm. 3-hydroxyacyl-[acyl-carrier-protein] dehydratase (iso-C16:0) (EC 4.2.1.58), no gene assigned.
- H+ + NADH + trans-isohexadec-2-enoyl-[acyl-carrier protein] → NAD+ + Isopalmitoyl-ACP (iso-C16:0ACP) in the cytoplasm. enoyl-[acyl-carrier-protein] reductase (NADH) (iso-C16:0) (EC 1.3.1.9), encoded by SCO1814.
- H+ + Malonyl-[acyl-carrier protein] + Isopalmitoyl-ACP (iso-C16:0ACP) → CO2 + 3-Oxoisooctadecanoyl-[acyl-carrier protein] + acyl carrier protein in the cytoplasm. 3-oxoacyl-[acyl-carrier-protein] synthase (iso-C18:0) (EC 2.3.1.41), encoded by SCO0548 or (SCO2390 or SCO1266).
- NADPH + H+ + 3-Oxoisooctadecanoyl-[acyl-carrier protein] ⇌ NADP+ + (R)-3-Hydroxyisooctadecanoyl-[acyl-carrier protein] in the cytoplasm. 3-oxoacyl-[acyl-carrier-protein] reductase (iso-C18:0) (EC 1.1.1.100), encoded by SCO1815 or SCO1345 or SCO1346 or SCO4501 or SCO1831 or SCO4681 or SCO0330.
- (R)-3-Hydroxyisooctadecanoyl-[acyl-carrier protein] → H2O + trans-isooctadec-2-enoyl-[acyl-carrier protein] in the cytoplasm. 3-hydroxyacyl-[acyl-carrier-protein] dehydratase (iso-C18:0) (EC 4.2.1.58), no gene assigned.
- H+ + NADH + trans-isooctadec-2-enoyl-[acyl-carrier protein] → NAD+ + Isooctadecanoyl-ACP (iso-C18:0ACP) in the cytoplasm. enoyl-[acyl-carrier-protein] reductase (NADH) (iso-C18:0) (EC 1.3.1.9), encoded by SCO1814.
- NADPH + H+ + trans-isooctadec-2-enoyl-[acyl-carrier protein] → NADP+ + Isooctadecanoyl-ACP (iso-C18:0ACP) in the cytoplasm. enoyl-[acyl-carrier-protein] reductase (NADPH) (iso-C18:0) (EC 1.3.1.10), encoded by SCO1814.
- NADPH + H+ + trans-isohexadec-2-enoyl-[acyl-carrier protein] → NADP+ + Isopalmitoyl-ACP (iso-C16:0ACP) in the cytoplasm. enoyl-[acyl-carrier-protein] reductase (NADPH) (iso-C16:0) (EC 1.3.1.10), encoded by SCO1814.
- NADPH + H+ + trans-isoetradec-2-enoyl-[acyl-carrier protein] → NADP+ + Isomyristoyl-ACP (iso-C14:0ACP) in the cytoplasm. enoyl-[acyl-carrier-protein] reductase (NADPH) (iso-C14:0) (EC 1.3.1.10), encoded by SCO1814.
- NADPH + H+ + trans-isododec-2-enoyl-[acyl-carrier protein] → NADP+ + Isododecanoyl-ACP (iso-C12:0ACP) in the cytoplasm. enoyl-[acyl-carrier-protein] reductase (NADPH) (iso-C12:0) (EC 1.3.1.10), encoded by SCO1814.
- NADPH + H+ + trans-isodec-2-enoyl-[acyl-carrier protein] → NADP+ + Isodecanoyl-ACP (iso-C10:0ACP) in the cytoplasm. enoyl-[acyl-carrier-protein] reductase (NADPH) (iso-C10:0) (EC 1.3.1.10), encoded by SCO1814.
- NADPH + H+ + trans-isooct-2-enoyl-[acyl-carrier protein] → NADP+ + Isooctanoyl-ACP (iso-C8:0ACP) in the cytoplasm. enoyl-[acyl-carrier-protein] reductase (NADPH) (iso-C8:0) (EC 1.3.1.10), encoded by SCO1814.
- NADPH + H+ + trans-isohex-2-enoyl-[acyl-carrier protein] → NADP+ + Isohexanoyl-ACP (iso-C6:0ACP) in the cytoplasm. enoyl-[acyl-carrier-protein] reductase (NADPH) (iso-C6:0) (EC 1.3.1.10), encoded by SCO1814.
- H+ + Malonyl-[acyl-carrier protein] + Isovaleryl-ACP (iso-C5:0ACP) → CO2 + 3-Oxoisoheptanoyl-[acyl-carrier protein] + acyl carrier protein in the cytoplasm. 3-oxoacyl-[acyl-carrier-protein] synthase (iso-C7:0) (EC 2.3.1.41), encoded by SCO0548 or (SCO2390 or SCO1266).
- NADPH + H+ + 3-Oxoisoheptanoyl-[acyl-carrier protein] ⇌ NADP+ + (R)-3-Hydroxyisoheptanoyl-[acyl-carrier protein] in the cytoplasm. 3-oxoacyl-[acyl-carrier-protein] reductase (iso-C7:0) (EC 1.1.1.100), encoded by SCO1815 or SCO1345 or SCO1346 or SCO4501 or SCO1831 or SCO4681 or SCO0330.
- (R)-3-Hydroxyisoheptanoyl-[acyl-carrier protein] → H2O + trans-isohep-2-enoyl-[acyl-carrier protein] in the cytoplasm. 3-hydroxyacyl-[acyl-carrier-protein] dehydratase (iso-C7:0) (EC 4.2.1.58), no gene assigned.
- H+ + NADH + trans-isohep-2-enoyl-[acyl-carrier protein] → NAD+ + Isoheptanoyl-ACP (iso-C7:0ACP) in the cytoplasm. enoyl-[acyl-carrier-protein] reductase (NADH) (iso-C7:0) (EC 1.3.1.9), encoded by SCO1814.
- H+ + Malonyl-[acyl-carrier protein] + Isoheptanoyl-ACP (iso-C7:0ACP) → CO2 + 3-Oxoisononanoyl-[acyl-carrier protein] + acyl carrier protein in the cytoplasm. 3-oxoacyl-[acyl-carrier-protein] synthase (iso-C9:0) (EC 2.3.1.41), encoded by SCO0548 or (SCO2390 or SCO1266).
- NADPH + H+ + 3-Oxoisononanoyl-[acyl-carrier protein] ⇌ NADP+ + (R)-3-Hydroxyisononanoyl-[acyl-carrier protein] in the cytoplasm. 3-oxoacyl-[acyl-carrier-protein] reductase (iso-C9:0) (EC 1.1.1.100), encoded by SCO1815 or SCO1345 or SCO1346 or SCO4501 or SCO1831 or SCO4681 or SCO0330.
- (R)-3-Hydroxyisononanoyl-[acyl-carrier protein] → H2O + trans-isonon-2-enoyl-[acyl-carrier protein] in the cytoplasm. 3-hydroxyacyl-[acyl-carrier-protein] dehydratase (iso-C9:0) (EC 4.2.1.58), no gene assigned.
- H+ + NADH + trans-isonon-2-enoyl-[acyl-carrier protein] → NAD+ + Isononanoyl-ACP (iso-C9:0ACP) in the cytoplasm. enoyl-[acyl-carrier-protein] reductase (NADH) (iso-C9:0) (EC 1.3.1.9), encoded by SCO1814.
- H+ + Malonyl-[acyl-carrier protein] + Isononanoyl-ACP (iso-C9:0ACP) → CO2 + 3-Oxoisoundecanoyl-[acyl-carrier protein] + acyl carrier protein in the cytoplasm. 3-oxoacyl-[acyl-carrier-protein] synthase (iso-C11:0) (EC 2.3.1.41), encoded by SCO0548 or (SCO2390 or SCO1266).
- NADPH + H+ + 3-Oxoisoundecanoyl-[acyl-carrier protein] ⇌ NADP+ + (R)-3-Hydroxyisoundecanoyl-[acyl-carrier protein] in the cytoplasm. 3-oxoacyl-[acyl-carrier-protein] reductase (iso-C11:0) (EC 1.1.1.100), encoded by SCO1815 or SCO1345 or SCO1346 or SCO4501 or SCO1831 or SCO4681 or SCO0330.
- (R)-3-Hydroxyisoundecanoyl-[acyl-carrier protein] → H2O + trans-isoundec-2-enoyl-[acyl-carrier protein] in the cytoplasm. 3-hydroxyacyl-[acyl-carrier-protein] dehydratase (iso-C11:0) (EC 4.2.1.58), no gene assigned.
- H+ + NADH + trans-isoundec-2-enoyl-[acyl-carrier protein] → NAD+ + Isoundecanoyl-ACP (iso-C11:0ACP) in the cytoplasm. enoyl-[acyl-carrier-protein] reductase (NADH) (iso-C11:0) (EC 1.3.1.9), encoded by SCO1814.
- H+ + Malonyl-[acyl-carrier protein] + Isoundecanoyl-ACP (iso-C11:0ACP) → CO2 + 3-Oxoisotridecanoyl-[acyl-carrier protein] + acyl carrier protein in the cytoplasm. 3-oxoacyl-[acyl-carrier-protein] synthase (iso-C13:0) (EC 2.3.1.41), encoded by SCO0548 or (SCO2390 or SCO1266).
- NADPH + H+ + 3-Oxoisotridecanoyl-[acyl-carrier protein] ⇌ NADP+ + (R)-3-Hydroxyisotridecanoyl-[acyl-carrier protein] in the cytoplasm. 3-oxoacyl-[acyl-carrier-protein] reductase (iso-C13:0) (EC 1.1.1.100), encoded by SCO1815 or SCO1345 or SCO1346 or SCO4501 or SCO1831 or SCO4681 or SCO0330.
- (R)-3-Hydroxyisotridecanoyl-[acyl-carrier protein] → H2O + trans-isotridec-2-enoyl-[acyl-carrier protein] in the cytoplasm. 3-hydroxyacyl-[acyl-carrier-protein] dehydratase (iso-C13:0) (EC 4.2.1.58), no gene assigned.
- H+ + NADH + trans-isotridec-2-enoyl-[acyl-carrier protein] → NAD+ + Isotridecanoyl-ACP (iso-C13:0ACP) in the cytoplasm. enoyl-[acyl-carrier-protein] reductase (NADH) (iso-C13:0) (EC 1.3.1.9), encoded by SCO1814.
- H+ + Malonyl-[acyl-carrier protein] + Isotridecanoyl-ACP (iso-C13:0ACP) → CO2 + 3-Oxoisopentadecanoyl-[acyl-carrier protein] + acyl carrier protein in the cytoplasm. 3-oxoacyl-[acyl-carrier-protein] synthase (iso-C15:0) (EC 2.3.1.41), encoded by SCO0548 or (SCO2390 or SCO1266).
- NADPH + H+ + 3-Oxoisopentadecanoyl-[acyl-carrier protein] ⇌ NADP+ + (R)-3-Hydroxyisopentadecanoyl-[acyl-carrier protein] in the cytoplasm. 3-oxoacyl-[acyl-carrier-protein] reductase (iso-C15:0) (EC 1.1.1.100), encoded by SCO1815 or SCO1345 or SCO1346 or SCO4501 or SCO1831 or SCO4681 or SCO0330.
- (R)-3-Hydroxyisopentadecanoyl-[acyl-carrier protein] → H2O + trans-isopentadec-2-enoyl-[acyl-carrier protein] in the cytoplasm. 3-hydroxyacyl-[acyl-carrier-protein] dehydratase (iso-C15:0) (EC 4.2.1.58), no gene assigned.
- H+ + NADH + trans-isopentadec-2-enoyl-[acyl-carrier protein] → NAD+ + Isopentadecanoyl-ACP (iso-C15:0ACP) in the cytoplasm. enoyl-[acyl-carrier-protein] reductase (NADH) (iso-C15:0) (EC 1.3.1.9), encoded by SCO1814.
- H+ + Malonyl-[acyl-carrier protein] + Isopentadecanoyl-ACP (iso-C15:0ACP) → CO2 + 3-Oxoisoheptadecanoyl-[acyl-carrier protein] + acyl carrier protein in the cytoplasm. 3-oxoacyl-[acyl-carrier-protein] synthase (iso-C17:0) (EC 2.3.1.41), encoded by SCO0548 or (SCO2390 or SCO1266).
- NADPH + H+ + 3-Oxoisoheptadecanoyl-[acyl-carrier protein] ⇌ NADP+ + (R)-3-Hydroxyisoheptadecanoyl-[acyl-carrier protein] in the cytoplasm. 3-oxoacyl-[acyl-carrier-protein] reductase (iso-C17:0) (EC 1.1.1.100), encoded by SCO1815 or SCO1345 or SCO1346 or SCO4501 or SCO1831 or SCO4681 or SCO0330.
- (R)-3-Hydroxyisoheptadecanoyl-[acyl-carrier protein] → H2O + trans-isoheptadec-2-enoyl-[acyl-carrier protein] in the cytoplasm. 3-hydroxyacyl-[acyl-carrier-protein] dehydratase (iso-C17:0) (EC 4.2.1.58), no gene assigned.
- H+ + NADH + trans-isoheptadec-2-enoyl-[acyl-carrier protein] → NAD+ + Isoheptadecanoyl-ACP (iso-C17:0ACP) in the cytoplasm. enoyl-[acyl-carrier-protein] reductase (NADH) (iso-C17:0) (EC 1.3.1.9), encoded by SCO1814.
- NADPH + H+ + trans-isoheptadec-2-enoyl-[acyl-carrier protein] → NADP+ + Isoheptadecanoyl-ACP (iso-C17:0ACP) in the cytoplasm. enoyl-[acyl-carrier-protein] reductase (NADPH) (iso-C17:0) (EC 1.3.1.10), encoded by SCO1814.
- NADPH + H+ + trans-isopentadec-2-enoyl-[acyl-carrier protein] → NADP+ + Isopentadecanoyl-ACP (iso-C15:0ACP) in the cytoplasm. enoyl-[acyl-carrier-protein] reductase (NADPH) (iso-C15:0) (EC 1.3.1.10), encoded by SCO1814.
- NADPH + H+ + trans-isotridec-2-enoyl-[acyl-carrier protein] → NADP+ + Isotridecanoyl-ACP (iso-C13:0ACP) in the cytoplasm. enoyl-[acyl-carrier-protein] reductase (NADPH) (iso-C13:0) (EC 1.3.1.10), encoded by SCO1814.
- NADPH + H+ + trans-isoundec-2-enoyl-[acyl-carrier protein] → NADP+ + Isoundecanoyl-ACP (iso-C11:0ACP) in the cytoplasm. enoyl-[acyl-carrier-protein] reductase (NADPH) (iso-C11:0) (EC 1.3.1.10), encoded by SCO1814.
- NADPH + H+ + trans-isonon-2-enoyl-[acyl-carrier protein] → NADP+ + Isononanoyl-ACP (iso-C9:0ACP) in the cytoplasm. enoyl-[acyl-carrier-protein] reductase (NADPH) (iso-C9:0) (EC 1.3.1.10), encoded by SCO1814.
- NADPH + H+ + trans-isohep-2-enoyl-[acyl-carrier protein] → NADP+ + Isoheptanoyl-ACP (iso-C7:0ACP) in the cytoplasm. enoyl-[acyl-carrier-protein] reductase (NADPH) (iso-C7:0) (EC 1.3.1.10), encoded by SCO1814.
- Ethanolamine → Ammonium + Acetaldehyde in the cytoplasm. Ethanolamine ammonia-lyase (EC 4.3.1.7), no gene assigned.
- Acetyl-CoA + D-Glucosamine 1-phosphate → CoA + H+ + N-Acetyl-D-glucosamine 1-phosphate in the cytoplasm. glucosamine-1-phosphate N-acetyltransferase (EC 2.3.1.157), encoded by SCO3122.
- H+ + N-Acetyl-D-glucosamine 1-phosphate + UTP → Diphosphate + UDP-N-acetyl-D-glucosamine in the cytoplasm. UDP-N-acetylglucosamine diphosphorylase (EC 2.7.7.23), encoded by SCO3122.
- UDP-N-acetyl-D-glucosamine ⇌ UDP-N-acetyl-D-mannosamine in the cytoplasm. UDP-N-acetylglucosamine 2-epimerase (EC 5.1.3.14), no gene assigned.
- H2O + 2 NAD+ + UDP-N-acetyl-D-mannosamine → 3 H+ + 2 NADH + UDP-N-acetyl-D-mannosaminouronate in the cytoplasm. UDP-N-acetyl-D-mannosamine oxidoreductase (EC 1.1.1.336), encoded by SCO4773 or SCO5050.
- Phosphoenolpyruvate + UDP-N-acetyl-D-glucosamine → Phosphate + UDP-N-acetyl-3-O-(1-carboxyvinyl)-D-glucosamine in the cytoplasm. UDP-N-acetylglucosamine 1-carboxyvinyltransferase (EC 2.5.1.7), encoded by SCO2949 or SCO5998.
- NADPH + H+ + UDP-N-acetyl-3-O-(1-carboxyvinyl)-D-glucosamine → NADP+ + UDP-N-acetylmuramate in the cytoplasm. UDP-N-acetylenolpyruvoylglucosamine reductase (EC 1.1.1.158), encoded by SCO4643.
- L-Alanine + ATP + UDP-N-acetylmuramate → H+ + ADP + Phosphate + UDP-N-acetylmuramoyl-L-alanine in the cytoplasm. UDP-N-acetylmuramoyl-L-alanine synthetase (EC 6.3.2.8), encoded by SCO6060.
- ATP + D-Glutamate + UDP-N-acetylmuramoyl-L-alanine → H+ + ADP + Phosphate + UDP-N-acetylmuramoyl-L-alanyl-D-glutamate in the cytoplasm. UDP-N-acetylmuramoyl-L-alanyl-D-glutamate synthetase (EC 6.3.2.9), encoded by SCO2086.
- ATP + meso-2,6-Diaminoheptanedioate + UDP-N-acetylmuramoyl-L-alanyl-D-glutamate → H+ + ADP + Phosphate + UDP-N-acetylmuramoyl-L-alanyl-D-gamma-glutamyl-meso-2,6-diaminopimelate in the cytoplasm. UDP-N-acetylmuramoyl-L-alanyl-D-glutamyl-meso-2,6-diaminopimelate synthetase (EC 6.3.2.13), encoded by SCO2089.
- ATP + D-Alanyl-D-alanine + UDP-N-acetylmuramoyl-L-alanyl-D-gamma-glutamyl-meso-2,6-diaminopimelate → H+ + ADP + Phosphate + UDP-N-acetylmuramoyl-L-alanyl-D-glutamyl-meso-2,6-diaminopimeloyl-D-alanyl-D-alanine in the cytoplasm. UDP-N-acetylmuramoyl-L-alanyl-D-glutamyl-meso-2,6-diaminopimeloyl-D-alanyl-D-alanine synthetase (EC 6.3.2.15), encoded by SCO2088.
- Undecaprenyl phosphate + UDP-N-acetylmuramoyl-L-alanyl-D-glutamyl-meso-2,6-diaminopimeloyl-D-alanyl-D-alanine → Undecaprenyl-diphospho-N-acetylmuramoyl-L-alanyl-D-glutamyl-meso-2,6-diaminopimeloyl-D-alanyl-D-alanine + UMP in the cytoplasm. phospho-N-acetylmuramoyl-pentapeptide-transferase (meso-2,6-diaminopimelate) (EC 2.7.8.13), encoded by SCO2087.
- Undecaprenyl-diphospho-N-acetylmuramoyl-L-alanyl-D-glutamyl-meso-2,6-diaminopimeloyl-D-alanyl-D-alanine + UDP-N-acetyl-D-glucosamine → H+ + UDP + Undecaprenyl-diphospho-N-acetylmuramoyl-(N-acetylglucosamine)-L-ala-D-glu-meso-2,6-diaminopimeloyl-D-ala-D-ala in the cytoplasm. UDP-N-acetylglucosamine-N-acetylmuramyl-(pentapeptide)pyrophosphoryl-undecaprenol N-acetylglucosamine transferase (EC 2.4.1.227), encoded by SCO2084.
- H+ + D-Glucose 1-phosphate + UTP → Diphosphate + UDPglucose in the cytoplasm. UTP-glucose-1-phosphate uridylyltransferase (irreversible) (EC 2.7.7.9), encoded by SCO3182.
- H2O + 2 NAD+ + UDPglucose → 3 H+ + 2 NADH + UDP-D-glucuronate in the cytoplasm. UDPglucose 6-dehydrogenase (EC 1.1.1.22), encoded by SCO3052.
- L-Glutamine + D-Fructose 6-phosphate → L-Glutamate + D-Glucosamine 6-phosphate in the cytoplasm. glutamine-fructose-6-phosphate transaminase (EC 2.6.1.16), encoded by SCO2789 or SCO4740.
- D-Glucosamine 1-phosphate ⇌ D-Glucosamine 6-phosphate in the cytoplasm. phosphoglucosamine mutase (EC 5.4.2.10), encoded by SCO4736.
- D-Glutamate ⇌ L-Glutamate in the cytoplasm. glutamate racemase (EC 5.1.1.3), encoded by SCO1018.
- H2O + 1D-myo-Inositol 1-phosphate → myo-Inositol + Phosphate in the cytoplasm. myo-inositol 1-phosphatase (EC 3.1.3.25), encoded by SCO5860.
- dTDPglucose → H2O + dTDP-4-dehydro-6-deoxy-D-glucose in the cytoplasm. dTDPglucose 4,6-dehydratase (EC 4.2.1.46), encoded by SCO0749 or SCO6179.
- dTDP-4-dehydro-6-deoxy-D-glucose → dTDP-4-dehydro-6-deoxy-L-mannose in the cytoplasm. dTDP-4-dehydrorhamnose 3,5-epimerase (EC 5.1.3.13), encoded by SCO0400.
- NADPH + H+ + dTDP-4-dehydro-6-deoxy-L-mannose → NADP+ + dTDP-L-rhamnose in the cytoplasm. dTDP-4-dehydrorhamnose reductase (EC 1.1.1.133), encoded by SCO7194.
- H2O + Undecaprenyl diphosphate → H+ + Phosphate + Undecaprenyl phosphate in the cytoplasm. undecaprenyl-diphosphatase (EC 3.6.1.27), encoded by SCO1326 or SCO7047.
- 2 D-Alanine + ATP → H+ + ADP + Phosphate + D-Alanyl-D-alanine in the cytoplasm. D-alanine-D-alanine ligase (EC 6.3.2.4), encoded by SCO5560.
- H2O + D-Alanyl-D-alanine → 2 D-Alanine in the cytoplasm. D-alanine-D-alanine dipeptidase (EC 3.4.17.14), encoded by SCO3596.
- D-Alanine + ATP + D-Lactate → H+ + ADP + Phosphate + D-Alanyl-D-lactate in the cytoplasm. D-alanine-D-lactate ligase (EC 6.3.2.4), encoded by SCO3595.
- H2O + Decanoyl-CoA (n-C10:0CoA) → CoA + H+ + Decanoate (n-C10:0) in the cytoplasm. fatty-acid-CoA thioesterase (decanoate) (EC 3.1.2.2), encoded by SCO1153 or SCO2773.
- CoA + ATP + Decanoate (n-C10:0) → AMP + Diphosphate + Decanoyl-CoA (n-C10:0CoA) in the cytoplasm. fatty-acid-CoA ligase (decanoate) (EC 6.2.1.3), encoded by SCO6196 or SCO6195 or SCO2131 or SCO2444 or SCO2561 or SCO2720 or SCO3436 or SCO4006 or SCO5983 or SCO6552 or SCO6968 or SCO7244.
- H2O + Dodecanoyl-CoA (n-C12:0CoA) → CoA + H+ + Dodecanoate (n-C12:0) in the cytoplasm. fatty-acid-CoA thioesterase (dodecanoate) (EC 3.1.2.2), encoded by SCO1153 or SCO2773.
- CoA + ATP + Dodecanoate (n-C12:0) → AMP + Diphosphate + Dodecanoyl-CoA (n-C12:0CoA) in the cytoplasm. fatty-acid-CoA ligase (dodecanoate) (EC 6.2.1.3), encoded by SCO6196 or SCO6195 or SCO2131 or SCO2444 or SCO2561 or SCO2720 or SCO3436 or SCO4006 or SCO5983 or SCO6552 or SCO6968 or SCO7244.
- H2O + Tetradecanoyl-CoA (n-C14:0CoA) → CoA + H+ + tetradecanoate (n-C14:0) in the cytoplasm. fatty-acid-CoA thioesterase (tetradecanoate) (EC 3.1.2.2), encoded by SCO1153 or SCO2773.
- CoA + ATP + tetradecanoate (n-C14:0) → AMP + Diphosphate + Tetradecanoyl-CoA (n-C14:0CoA) in the cytoplasm. fatty-acid-CoA ligase (tetradecanoate) (EC 6.2.1.3), encoded by SCO6196 or SCO6195 or SCO2131 or SCO2444 or SCO2561 or SCO2720 or SCO3436 or SCO4006 or SCO5983 or SCO6552 or SCO6968 or SCO7244.
- H2O + Tetradecenoyl-CoA (n-C14:1CoA) → CoA + H+ + tetradecenoate (n-C14:1) in the cytoplasm. fatty-acid-CoA thioesterase (tetradecenoate), encoded by SCO1153 or SCO2773.
- CoA + ATP + tetradecenoate (n-C14:1) → AMP + Diphosphate + Tetradecenoyl-CoA (n-C14:1CoA) in the cytoplasm. fatty-acid-CoA ligase (tetradecenoate) (EC 6.2.1.3), encoded by SCO6196 or SCO6195 or SCO2131 or SCO2444 or SCO2561 or SCO2720 or SCO3436 or SCO4006 or SCO5983 or SCO6552 or SCO6968 or SCO7244.
- H2O + Palmitoyl-CoA (n-C16:0CoA) → CoA + H+ + Hexadecanoate (n-C16:0) in the cytoplasm. fatty-acid-CoA thioesterase (hexadecanoate) (EC 3.1.2.2, 3.1.2.22), encoded by SCO1153 or SCO2773.
- CoA + ATP + Hexadecanoate (n-C16:0) → AMP + Diphosphate + Palmitoyl-CoA (n-C16:0CoA) in the cytoplasm. fatty-acid-CoA ligase (hexadecanoate) (EC 6.2.1.3), encoded by SCO6196 or SCO6195 or SCO2131 or SCO2444 or SCO2561 or SCO2720 or SCO3436 or SCO4006 or SCO5983 or SCO6552 or SCO6968 or SCO7244.
- H2O + Hexadecenoyl-CoA (n-C16:1CoA) → CoA + H+ + Hexadecenoate (n-C16:1) in the cytoplasm. fatty-acid-CoA thioesterase (hexadecenoate), encoded by SCO1153 or SCO2773.
- CoA + ATP + Hexadecenoate (n-C16:1) → AMP + Diphosphate + Hexadecenoyl-CoA (n-C16:1CoA) in the cytoplasm. fatty-acid-CoA ligase (hexadecenoate) (EC 6.2.1.3), encoded by SCO6196 or SCO6195 or SCO2131 or SCO2444 or SCO2561 or SCO2720 or SCO3436 or SCO4006 or SCO5983 or SCO6552 or SCO6968 or SCO7244.
- H2O + Stearoyl-CoA (n-C18:0CoA) → CoA + H+ + octadecanoate (n-C18:0) in the cytoplasm. fatty-acid-CoA thioesterase (octadecanoate) (EC 3.1.2.2), encoded by SCO1153 or SCO2773.
- CoA + ATP + octadecanoate (n-C18:0) → AMP + Diphosphate + Stearoyl-CoA (n-C18:0CoA) in the cytoplasm. fatty-acid-CoA ligase (octadecanoate) (EC 6.2.1.3), encoded by SCO6196 or SCO6195 or SCO2131 or SCO2444 or SCO2561 or SCO2720 or SCO3436 or SCO4006 or SCO5983 or SCO6552 or SCO6968 or SCO7244.
- H2O + Octadecenoyl-CoA (n-C18:1CoA) → CoA + H+ + octadecenoate (n-C18:1) in the cytoplasm. fatty-acid-CoA thioesterase (octadecenoate), encoded by SCO1153 or SCO2773.
- CoA + ATP + octadecenoate (n-C18:1) → AMP + Diphosphate + Octadecenoyl-CoA (n-C18:1CoA) in the cytoplasm. fatty-acid-CoA ligase (octadecenoate) (EC 6.2.1.3), encoded by SCO6196 or SCO6195 or SCO2131 or SCO2444 or SCO2561 or SCO2720 or SCO3436 or SCO4006 or SCO5983 or SCO6552 or SCO6968 or SCO7244.
- H2O + Hexanoyl-CoA (n-C6:0CoA) → CoA + H+ + Hexanoate (n-C6:0) in the cytoplasm. fatty-acid-CoA thioesterase (hexanoate), encoded by SCO1153 or SCO2773.
- CoA + ATP + Hexanoate (n-C6:0) → AMP + Diphosphate + Hexanoyl-CoA (n-C6:0CoA) in the cytoplasm. fatty-acid-CoA ligase (hexanoate) (EC 6.2.1.3), encoded by SCO6196 or SCO6195 or SCO2131 or SCO2444 or SCO2561 or SCO2720 or SCO3436 or SCO4006 or SCO5983 or SCO6552 or SCO6968 or SCO7244.
- H2O + Octanoyl-CoA (n-C8:0CoA) → CoA + H+ + octanoate (n-C8:0) in the cytoplasm. fatty-acid-CoA thioesterase (octanoate), encoded by SCO1153 or SCO2773.
- CoA + ATP + octanoate (n-C8:0) → AMP + Diphosphate + Octanoyl-CoA (n-C8:0CoA) in the cytoplasm. fatty-acid-CoA ligase (octanoate) (EC 6.2.1.3), encoded by SCO6196 or SCO6195 or SCO2131 or SCO2444 or SCO2561 or SCO2720 or SCO3436 or SCO4006 or SCO5983 or SCO6552 or SCO6968 or SCO7244.
- H2O + GDP-D-mannose → 2 H+ + D-Mannose 1-phosphate + GMP in the cytoplasm. GDP-mannose phyrophosphatase (EC 3.6.1.-, 3.6.1.21), encoded by SCO0280.
- H+ + D-Mannose 1-phosphate + GTP → Diphosphate + GDP-D-mannose in the cytoplasm. mannose-1-phosphate guanylyltransferase (EC 2.7.7.13), encoded by SCO1388 or SCO3039.